Bordbar2011_TissueSpecific-Myocyte_MetablicNetwork (BioModels MODEL1111070002): Threonine Degradation
Organism: Homo sapiens
5 reactions and 2 genes.

1. alphaketobutyrate dehydrogenase (mitochondrial)
   2-Oxobutanoate + CoA + NAD+ → CO2 + NADH + Propanoyl-CoA (C3:0CoA)  (mitochondrion)

2. glycine C-acetyltransferase, mitochondrial, EC 2.3.1.29, 2.3.1.37
   Acetyl-CoA + Glycine ⇌ L-2-Amino-3-oxobutanoate + CoA  (mitochondrion)
   Genes: NM_014291.2

3. L-2-amino-3-oxobutanoate decarboxylation, mitochondrial, EC 1.1.1.381
   L-2-Amino-3-oxobutanoate + H+ → Aminoacetone + CO2  (mitochondrion)

4. threonine aldolase, EC 4.1.2.48, 4.1.2.5
   L-Threonine ⇌ Acetaldehyde + Glycine  (cytoplasm)

5. L-threonine deaminase, EC 4.3.1.19
   L-Threonine → 2-Oxobutanoate + Ammonium  (cytoplasm)
   Genes: NM_006843.2